MNXR121060: reaction in the MetaNetX namespace

Reaction: butanal (MNXM1017) + NADH (MNXM10) + O2 (MNXM735438) = butanoate (MNXM458) + NAD(+) (MNXM8) + H2O (WATER)
Mass and charge balanced.
EC numbers: 1.14.13

The same reaction in each source database:
- MetaCyc RXN-17643: 1-butanal + NADH + dioxygen => butanoate + NAD+ + H2O
- ModelSEED rxn47214: NADH + O2 + Butanal = H2O + NAD + Butyrate
